SynGO synapse annotation of Sigmar1
GO-CAM causal activity model. Organism: Rattus norvegicus.
Rationale: Figure 1: Sigma-1 receptor (SIGMAR1) knockdown inhibits synapse formation in cultured hippocampal neurons. "In general, silencing of Sig-1R expression increased the length of protrusions by 59% on DIV 16 and 159% on DIV 22, respectively. These results suggest a dysregulation of stage-dependent signalings for actin compartmentalization/polymerization in Sig-1R-deficient neurons." Figure 2: Sigma-1 receptor knockdown inhibits activation of Rac1 Rho GTPase. Figure 4: Caspase-3-Resistant TIAM1 construct rescues the spine formation in Sigma-1 receptor knockdown neurons.. Experimental description: suppl. M&M: "Cell culture, transfection, and immunocytochemistry Primary hippocampal neuronal cultures were prepared from rat fetuses at embryonic day 18-19 according to previously established protocols" constructs: "Production of AAV vectors expressing siCon and siSig-1R AAV vectors containing either the U6 promoter-driven Sig-1R siRNA or the U6 promoter-driven siRNA control were constructed as follows. The siRNA sequences were amplified by PCR with the siRNA expressing pSIREN-Shuttle vector as templates (4). The following primers were used -AAV6-RNAi-F (5' ACGCGTCCCGAAAAGTGCCACCTGAC 3') and - AAV6-RNAi-R (5' ACGCGTTTACCTCTTTCTCCGCACCC 3') to create MluI sites at both ends."
Gene products: Sigmar1

Annotated activities:
1. activity of Sigmar1 [PMID 20018732]
   part of: regulation of postsynapse assembly (occurs in glutamatergic synapse (part of hippocampal formation)) [PMID 20018732]